MNXR118734: reaction in the MetaNetX namespace

Reaction: cysteamine + phosphate = cysteamine S-phosphate + H2O
Mass and charge balanced.
EC numbers: 3.1.3

The same reaction in each source database:
- MetaCyc RXN-14514: cysteamine S-phosphate + H2O => cysteamine + phosphate
- Rhea 37251: cysteamine S-phosphate + H2O = cysteamine + phosphate
- ModelSEED rxn44289: H2O + 2-aminoethanethiol dihydrogen phosphate (ester) = Phosphate + Cysteamine
